Caption: Symbols represent different molecules or reactions, i.e. blue rectangle: gene; green parallelogram: transcript; orange round rectangle: protein; and yellow ellipse: metabolite. Edges with a circle at the tip: catalysis (A). Edges with Delta at the tip: metabolic reaction (B). Edges with dash-dot-dot-dash: transcription (C). Edges with dash-dot-dash: translation (D). Insert box at the upper right represents a zoom-in of an area of the network showing the different molecule types.
Paper: VitisNet: “Omics” Integration through Grapevine Molecular Networks. Jérôme Grimplet, et al. PLoS One. 2009;4(12):e8365. PMC2791446, F2
Pathway figure: VitisNet: “Omics” Integration through Grapevine Molecular Networks
